MNXR111810: R08255

Reaction: irinotecan + H2O = SN-38 + 1,4'-bipiperidine-1'-carboxylic acid
Mass and charge balanced.
Compounds:
- irinotecan (MNXM4621; chebi:80630), C33H38N4O6, charge 0, SMILES CCC1=C2CN3C(=O)C4=C(C=C3C2=NC2=CC=C(OC(=O)N3CCC(N5CCCCC5)CC3)C=C21)[C@@](O)(CC)C(=O)OC4
- H2O (WATER; mnx:WATER), H2O, charge 0, SMILES [H]O[H]
- SN-38 (MNXM735019; chebi:8988), C22H20N2O5, charge 0, SMILES CCC1=C2C=C(O)C=CC2=NC2=C1CN1C(=O)C3=C(C=C21)[C@@](O)(CC)C(=O)OC3
- 1,4'-bipiperidine-1'-carboxylic acid (MNXM9542; chebi:80763), C11H20N2O2, charge 0, SMILES O=C(O)N1CCC(N2CCCCC2)CC1
EC numbers: 3.1.1.1 (carboxylesterase)

The same reaction in each source database:
- KEGG R08255: Irinotecan + H2O <=> SN-38 + 1,4'-Bipiperidine-1'-carboxylic acid
- ModelSEED rxn12028 (R08255): H2O + Irinotecan = H+ + SN-38 + 1,4'-Bipiperidine-1'-carboxylic acid
